Organism: Arabidopsis thaliana
Source: AraCyc PMN 17

Reaction steps:
1. fumarate + H2O <=> (S)-malate (EC 4.2.1.2)
   enzyme: fumarase, encoded by FUM2 (AT5G50950); evidence: PMID 20202172. Note: FUM2 is one of two fumarase enzymes present in Arabidopsis thaliana col. While FUM1 localizes to the mitochondria, FUM2 appears to be a cytosolic form of the enzyme [PMID 20202172]. FUM2 appears to be required for the formation of fumarate from malate in Arabidopsis leaves. A role for FUM2 in nitrogen assimilation in the light is suggested by the shift from N-containing amino acids to N-free organic acids in fum2 mutants [PMID 20202172]. However, FUM2 does not appear to be required for lipid metabolism and growth in seedlings [PMID 20202172]. The phenotype of reduced fumarate and increased (S)-malate in fum2 mutants suggests that FUM2 primarily catalyzes malate dehydration during the day, however, further enzymatic characterization will be required to establish whether FUM2 also catalyzes the reverse reaction, and, if so, under what conditions [PMID 20202172].
   enzyme: fumarate hydratase, encoded by AT2G47510
   follows step 13
2. a 2,3,4-saturated fatty acid + coenzyme A + ATP => a 2,3,4-saturated fatty acyl CoA + pyrophosphate + AMP (EC 6.2.1)
   enzyme: long-chain-fatty-acid-CoA ligase, encoded by AT5G27600
   enzyme: acyl-CoA synthetase, encoded by AT3G05970
3. a 2,3,4-saturated fatty acyl CoA + dioxygen => a trans-2-enoyl-CoA + hydrogen peroxide (EC 1.3.3.6)
   enzyme: acyl-CoA oxidase, encoded by AT3G06690, AT5G65110.1, AT3G51840.1, AT1G06310, ACX1 (AT4G16760.1)
   enzyme: acyl-CoA oxidase, encoded by AT1G06290; located in peroxisome; evidence: PMID 15743450. Note: Arabidopsis thaliana has six acyl-CoA oxidase (ACX) genes. In vitro enzyme assays have determined substrate specificities for ACX1 (long chain), ACX2 (very-long chain), ACX3 (medium chain) and ACX4 (short chain). In vivo studies of enzyme activities using each ACX mutants confirmed in vitro results [PMID 15743450].
   enzyme: acyl-CoA oxidase, encoded by ACX5 (AT2G35690); evidence: PMID 1693398. Note: ACX5 has the capacity to act in the JA biosynthetic pathway in plants lacking "ACX1: however, it seems that this enzyme contributes little to JA biosynthesis in leaves under normal conditions because JA levels are not noticeably reduced in acx5 mutants [PMID 1693398].
4. a trans-2-enoyl-CoA + H2O <=> a (3S)-3-hydroxyacyl-CoA (EC 4.2.1.17)
   enzyme: enoyl-CoA hydratase, encoded by AT3G06860, AIM1 (AT4G29010), AT4G16800
5. a (3S)-3-hydroxyacyl-CoA + NAD+ <=> a 3-oxoacyl-CoA + NADH + H+ (EC 1.1.1.35)
   enzyme: 3-hydroxyacyl-CoA dehydrogenase, encoded by AT3G15290, AT3G06860, AIM1 (AT4G29010)
6. a 3-oxoacyl-CoA + coenzyme A => a 2,3,4-saturated fatty acyl CoA + acetyl-CoA (EC 2.3.1.16)
   enzyme: 3-ketoacyl-CoA thiolase, encoded by KAT2 (AT2G33150); located in mitochondrion, peroxisome
7. acetyl-CoA + H2O + oxaloacetate => citrate + coenzyme A + H+ (EC 2.3.3.3, 2.3.3.16, 2.3.3.1)
   enzyme: citrate (Re)-synthase, encoded by AT3G60100, AT2G11270
   enzyme: citrate synthase, encoded by AT3G58750; located in peroxisome
   enzyme: citrate synthase, encoded by AT2G42790; located in peroxisome; evidence: PMID 15923350. Note: Based on its peroxisomal localization and the phenotype of mutant plants, this protein is believed to function in fatty acid oxidation and not in the TCA cycle or glyoxylate metabolism [PMID 15923350].
   enzyme: Citrate synthase 1, peroxisomal, encoded by AT3G58740; evidence: PMID 15923350. Note: This protein is believed to reside in the peroxisome where it may participate in fatty acid oxidation rather than the TCA cycle or glyoxylate metabolism [PMID 15923350].
   enzyme: citrate synthase, encoded by AT2G44350; located in mitochondrion; evidence: PMID 2491664, 10427772, 15157177, 18210371. Note: The mitochondrial isoform of citrate synthase is an important enzyme in the TCA cycle. It can also play a role in producing citrate for extrusion from the roots where it can help to improve phosphate uptake [PMID 2491664, 10427772]. Following the original cloning of the cDNA for this gene [PMID 2491664], it was overexpressed in cultured Daucus carota (carrot) cells. Increased citrate synthase activity was observed in cells expressing the citrate synthase gene compared to wild-type cells and cells transformed with a vector control [PMID 10427772]. In these experiments, the specific activity of the Arabidopsis enzyme could not be measured separately from the endogenous carrot mitochondrial citrate synthase. But, in a cell culture expressing a high level of the Arabidopsis cDNA, the citrate synthase activity was 0.24 μmol (mg protein)-1 min^-1 compared to 0.12 μmol (mg protein)-1 min^-1 in the wild type cells [PMID 10427772]. Proteomic experiments in Arabidopsis have demonstrated that this enzyme localizes in the mitochondria as would be expected for a TCA cycle participant [PMID 10427772, 11743115, 14671022]. However there is some evidence that it is associated with the cell wall fraction [PMID 15157177] and could possibly be secreted [PMID 18210371]. This might have interesting implications for rhizosphere organic acid excretion and phosphate uptake.
   follows step 12
8. citrate <=> cis-aconitate + H2O (EC 4.2.1.3)
   enzyme: aconitase, encoded by ACO1 (AT4G35830); evidence: PMID 17013749. Note: ACO1 is an aconitase that can catalyze the conversion of citrate to D-threo-isocitrate through a cis-aconitate intermediate, based on the phenotype of reduced aconitase activity in an aco1 mutant [PMID 17013749]. ACO1 may participate in the TCA cycle and other primary metabolic pathways and it is believed to accumulate in the mitochondria and the cytosol [PMID 17013749]. Interestingly, ACO1 can specifically bind to the 5' UTR of CSD2, which encodes a superoxide dismutase, in vitro and can affect the levels of CSD2 transcript accumulation in vivo. Either through this mechanism or other undiscovered mechanisms, ACO1 appears to play a role in the response to oxidative stress in Arabidopsis thaliana [PMID 17013749].
   enzyme: aconitase, encoded by ACO3 (AT2G05710); evidence: PMID 17013749. Note: ACO3 is an aconitase that can catalyze the conversion of citrate to D-threo-isocitrate through a cis-aconitate intermediate, based on the phenotype of reduced aconitase activity in an aco3 mutant [PMID 17013749]. ACO3 may participate in the TCA cycle and other primary metabolic pathways and it is believed to accumulate in the mitochondria and the cytosol [PMID 17013749]. aco3 mutants have an elevated level of transcripts for CSD2, which encodes a superoxide dismutase, and show enhanced tolerance to oxidative stress. Interestingly, one member of the aconitase family, ACO1, was shown to specifically bind to the 5' UTR of CSD2 in vitro [PMID 17013749].
   enzyme: aconitase, encoded by ACO2 (AT4G26970); evidence: PMID 17013749. Note: ACO2 is an aconitase that can catalyze the conversion of citrate to D-threo-isocitrate through a cis-aconitate intermediate, based on the phenotype of reduced aconitase activity in an aco2 mutant [PMID 17013749]. ACO2 may participate in the TCA cycle and other primary metabolic pathways and it is believed to accumulate in the mitochondria and the cytosol [PMID 17013749]. aco2 mutants have an elevated level of transcripts for CSD2, which encodes a superoxide dismutase, and show enhanced tolerance to oxidative stress. Interestingly, one member of the aconitase family, ACO1, was shown to specifically bind to the 5' UTR of CSD2 in vitro [PMID 17013749].
9. cis-aconitate + H2O <=> D-threo-isocitrate (EC 4.2.1.3)
   enzyme: aconitase, encoded by ACO1 (AT4G35830); evidence: PMID 17013749. Note: ACO1 is an aconitase that can catalyze the conversion of citrate to D-threo-isocitrate through a cis-aconitate intermediate, based on the phenotype of reduced aconitase activity in an aco1 mutant [PMID 17013749]. ACO1 may participate in the TCA cycle and other primary metabolic pathways and it is believed to accumulate in the mitochondria and the cytosol [PMID 17013749]. Interestingly, ACO1 can specifically bind to the 5' UTR of CSD2, which encodes a superoxide dismutase, in vitro and can affect the levels of CSD2 transcript accumulation in vivo. Either through this mechanism or other undiscovered mechanisms, ACO1 appears to play a role in the response to oxidative stress in Arabidopsis thaliana [PMID 17013749].
   enzyme: aconitase, encoded by ACO3 (AT2G05710); evidence: PMID 17013749. Note: ACO3 is an aconitase that can catalyze the conversion of citrate to D-threo-isocitrate through a cis-aconitate intermediate, based on the phenotype of reduced aconitase activity in an aco3 mutant [PMID 17013749]. ACO3 may participate in the TCA cycle and other primary metabolic pathways and it is believed to accumulate in the mitochondria and the cytosol [PMID 17013749]. aco3 mutants have an elevated level of transcripts for CSD2, which encodes a superoxide dismutase, and show enhanced tolerance to oxidative stress. Interestingly, one member of the aconitase family, ACO1, was shown to specifically bind to the 5' UTR of CSD2 in vitro [PMID 17013749].
   enzyme: aconitase, encoded by ACO2 (AT4G26970); evidence: PMID 17013749. Note: ACO2 is an aconitase that can catalyze the conversion of citrate to D-threo-isocitrate through a cis-aconitate intermediate, based on the phenotype of reduced aconitase activity in an aco2 mutant [PMID 17013749]. ACO2 may participate in the TCA cycle and other primary metabolic pathways and it is believed to accumulate in the mitochondria and the cytosol [PMID 17013749]. aco2 mutants have an elevated level of transcripts for CSD2, which encodes a superoxide dismutase, and show enhanced tolerance to oxidative stress. Interestingly, one member of the aconitase family, ACO1, was shown to specifically bind to the 5' UTR of CSD2 in vitro [PMID 17013749].
10. D-threo-isocitrate <=> glyoxylate + succinate (EC 4.1.3.1)
   enzyme: isocitrate lyase, encoded by AT3G21720; evidence: PMID 10805817. Note: Isocitrate lyase and malate synthase are the two feature enzymes of glyoxylate cycle. Knock-out of isocitrate lyase in the icl mutant significantly reduced incorporation of C-14 from acetate to sugar. It indicates that glyoxylate cycle is essential for the net conversion of acetate to sugar[PMID 10805817].
11. acetyl-CoA + H2O + glyoxylate => H+ + (S)-malate + coenzyme A (EC 2.3.3.9)
   enzyme: malate synthase, encoded by MLS (AT5G03860); evidence: PMID 15272001. Note: Arabidopsis thaliana mutants defective in this gene were shown to lack malate synthase activity [PMID 15272001]. It was shown that, in the mutants, compared to the levels incorporated in wild type, 60% of 14C from radiolabeled acetate was incorporated into sugars and twice as much 14CO2 was released [PMID 15272001].
12. (S)-malate + NAD+ <=> oxaloacetate + NADH + H+ (EC 1.1.1.37)
   enzyme: (S)-malate dehydrogenase (NAD(+), oxaloacetate-forming), encoded by AT3G53910, AT5G43330
   enzyme: Malate dehydrogenase 1, cytoplasmic, encoded by c-NAD-MDH1 (AT1G04410); evidence: PMID 15923328
   enzyme: malate dehydrogenase, encoded by PMDH2 (AT5G09660); located in peroxisome; evidence: PMID 17376163. Note: The cDNA encoding a peroxisomal malate dehydrogenase (PMDH2) was identified and characterized in Arabidopsis thaliana. It could be demonstrated that the enzyme is involved in fatty acid β-oxidation through providing NAD to the enzymatic conversion of fatty acyl CoA to acetyl CoA. The enzyme does not participate directly in the glyoxylate cycle as previously discussed [PMID 17376163].
   enzyme: malate dehydrogenase (NAD), encoded by pNAD-MDH (AT3G47520); located in chloroplast; evidence: PMID 9774405. Note: The protein encoded by the Arabidopsis thaliana MDH gene was expressed in E. coli. Crude extracts were shown to have malate dehydrogenase activity [PMID 9774405]. The protein was shown to be found in chloroplasts [PMID 9774405].
   enzyme: malate dehydrogenase, encoded by pNAD-MDH (AT3G47520); located in chloroplast; evidence: PMID 9774405. Note: The protein encoded by the Arabidopsis thaliana MDH gene was expressed in E. coli. Crude extracts were shown to have malate dehydrogenase activity [PMID 9774405]. The protein was shown to be found in chloroplasts [PMID 9774405].
   enzyme: malate dehydrogenase, encoded by mMDH2 (AT3G15020); located in mitochondrion; evidence: PMID 20876337. Note: mMDH2 is one of two mitochondrial malate dehydrogenases in Arabidopsis thaliana. Although an mdh2-1 mutant does not have an obviously aberrant phenotype, an mmdh1-2 mmdh2-1 double mutant has lower levels of leaf malate dehydrogenase activity (40% reduction) compared to an mmdh1-2 mutant (30% reduction), suggesting that both mMDH1 and mMDH2 are active malate dehydrogenases in Arabidopsis [PMID 20876337]. The larger contribution of mMDH1 to the malate dehydrogenase activity is consistent with it being the major isoform found in mitochondria according to proteomic analyses [PMID 18385124, 11743115]. The exclusive mitochondrial localization of these two MDH family members is further supported by the observation thatmmdh1-2 mmdh2-1 double mutants have no detectable mitochondrial malate dehydrogenase activity [PMID 20876337]. They have several other abnormalities, such as slow growth, reduced mitochondrial oxidation, and reduced net carbon dioxide assimilation [PMID 20876337]. Some aspects of the mmdh1-2 mmdh2-1 double mutant's phenotype indicate that the mMDHs in Arabidopsis may act primarily on OAA to promote malate formation in vivo[PMID 20876337].
   enzyme: Malate dehydrogenase 3, cytoplasmic, encoded by c-NAD-MDH3 (AT5G56720); evidence: PMID 15923328, 18820081
   enzyme: malate dehydrogenase, encoded by mMDH1 (AT1G53240); located in mitochondrion; evidence: PMID 20876337. Note: mMDH1 is one of two mitochondrial malate dehydrogenases in Arabidopsis thaliana, based on a mutant analysis that shows a 30% reduction in total leaf malate dehydrogenase activity in mmdh1-2 mutants. In addition, an mmdh1-2 mmdh2-1 double mutant has 40% lower levels of leaf malate dehydrogenase activity suggesting that both mMDH1 and mMDH2 are active malate dehydrogenases in Arabidopsis [PMID 20876337]. The larger contribution of mMDH1 to the malate dehydrogenase activity is consistent with it being the major isoform found in mitochondria according to proteomic analyses [PMID 18385124, 11743115]. The activity of this enzyme was additionally demonstrated when reintroduction of 35S:mMDH1 into the double mutant restored whole leaf malate dehydrogenase activity [PMID 20876337]. The exclusive mitochondrial localization of these two MDH family members is further supported by the observation thatmmdh1-2 mmdh2-1 double mutants have no detectable mitochondrial malate dehydrogenase activity [PMID 20876337]. They have several other abnormalities, such as slow growth, reduced mitochondrial oxidation, and reduced net carbon dioxide assimilation [PMID 20876337]. Some aspects of the mmdh1-2 mmdh2-1 double mutant's phenotype indicate that the mMDHs in Arabidopsis may act primarily on OAA to promote malate formation in vivo[PMID 20876337].
   enzyme: malate dehydrogenase, encoded by PMDH1 (AT2G22780); located in peroxisome; evidence: PMID 17376163. Note: The cDNA encoding a peroxisomal malate dehydrogenase (PMDH1) was identified and characterized in Arabidopsis thaliana. It could be demonstrated that the enzyme is involved in fatty acid β-oxidation through providing NAD to the enzymatic conversion of fatty acyl CoA to acetyl CoA. The enzyme does not participate directly in the glyoxylate cycle as previously discussed [PMID 17376163].
13. an electron-transfer quinone + succinate [in] <=> an electron-transfer quinol + fumarate [in] (EC 1.3.5.1)
   enzyme: Succinate dehydrogenase [ubiquinone] iron-sulfur subunit 3, mitochondrial, encoded by SDH2-3 (AT5G65165)
   enzyme: Succinate dehydrogenase [ubiquinone] iron-sulfur subunit 1, mitochondrial, encoded by SDH2-1 (AT3G27380)
   enzyme: complex II subunit 3-1, encoded by SDH3-1 (AT5G09600); evidence: PMID 15604729. Note: This is predicted to encode subunit 3-1 of the mitochondrial complex II that plays a role in the respiratory chain. This subunit may contribute to the succinate dehydrogenase activity of the complex when it is part of it [PMID 15604729]
   enzyme: succinate dehydrogenase, encoded by SDH8 (AT2G46390.1); activated by an ubiquinol, ATP; inhibited by thenoyl trifluoro acetone, oxaloacetate
   enzyme: Succinate dehydrogenase [ubiquinone] flavoprotein subunit 2, mitochondrial, encoded by SDH1-2 (AT2G18450)
   enzyme: succinate dehydrogenase, encoded by AT5G62575
   follows step 10
14. oxaloacetate + ATP <=> CO2 + phosphoenolpyruvate + ADP (EC 4.1.1.49)
   enzyme: phosphoenolpyruvate carboxykinase (ATP), encoded by AT5G65690, AT3G04530
   enzyme: phosphoenolpyruvate carboxykinase, encoded by PCK1 (AT4G37870); located in cytosol; evidence: PMID 19807880. Note: PCK1 is a cytosolic enzyme that has phosphoenolpyruvate carboxykinase (PEPCK) activity. The function of this enzyme was demonstrated through a reduction in PEPCK activity observed in the leaf veins of a pck1-2 mutant [PMID 19807880]. This suggests that although there is a PEPCK2 (PCK2) ortholog of this enzyme in Arabidopsis thaliana col, PCK1 is likely to provide the majority of the PEPCK activity present in leaf veins [PMID 19807880].
   follows step 12

Genes (53): FUM2, FUM1, LACS7, LACS6, AT3G06690, ACX3, ACX2, ACX4, ACX6, ACX1, ACX5, MFP2, AIM1, AT4G16800, AT3G15290, PKT3, CSY5, CSY2, AT2G11270, CSY3, CSY1, ATCS, ACO1, ACO3, ACO2, ICL, MLS, AT3G53910, c-NAD-MDH2, c-NAD-MDH1, PMDH2, MDH, mMDH2, c-NAD-MDH3, mMDH1, PMDH1, SDH2-3, SDH2-1, SDH3-1, SDH8, SDH1-2, SDH7, PCK2, PPCK2, PCK1, cMDH, cyMDH, SDH1-1, SDH2-2, SDH3-2, SDH4, SDH5, SDH6

This is the pathway superpathway of glyoxylate cycle and fatty acid degradation

Identifier: PWY-561
Pathway class: Generation of Precursor Metabolite and Energy
Sub-pathways: glyoxylate cycle; fatty acid β-oxidation II (plant peroxisome)
Linked pathways: phosphoenolpyruvate -> gluconeogenesis I
